Organism: Homo sapiens
Source: UniProt family, subfamily

Members (4):
- FAIM2, GRINA, TMBIM1, TMBIM4

Category: LFG